# Fitusiran sodium (JAN)
KEGG drug D11810
Also called: Qfitlia (TN)

Properties
  Formula: C520H636F21N175O309P43S6.43Na
  Exact mass: 17185.1740
  Mol weight: 17193.40
  Type: RNA interference (RNAi) drug

Efficacy
  Anthithrombin production inhibitor

Diseases
  Hemophilia A or B

Targets
  SERPINC1 (AT3)

Pathways of the targets
  Complement and coagulation cascades (hsa04610)

Classification
  Anatomical Therapeutic Chemical (ATC) classification > B BLOOD AND BLOOD FORMING ORGANS > B02 ANTIHEMORRHAGICS > B02B VITAMIN K AND OTHER HEMOSTATICS > B02BX Other systemic hemostatics > B02BX12 Fitusiran
  USP drug classification > Blood Products and Modifiers > Blood Component Deficiency/ Replacement > Blood Component Deficiency/ Replacement, Hemophilia A > Fitusiran
  USP drug classification > Blood Products and Modifiers > Blood Component Deficiency/ Replacement > Blood Component Deficiency/ Replacement, Hemophilia B > Fitusiran
  Target-based classification of drugs > Peptidases and inhibitors > Peptidase inhibitors > Serpin family > SERPINC1 (AT3)
  New drug approvals in the USA [br08319.html] > New molecular entities and new therapeutic biological products
  New drug approvals in the USA, Europe and Japan [br08328.html] > Approval dates by FDA, EMA and PMDA

Comment
  ATC code: B02BX12
  Product: D11810<US>

Cross-references
  PubChem: 405226675
